SBML model, repository biomodels-net/path2models: MAPK signaling pathway (part 1 of 2)

Organism: Homo sapiens
Annotated as: KEGG hsa04010

Model of “MAPK signaling pathway” in “Homo sapiens (human)”
The mitogen-activated protein kinase (MAPK) cascade is a highly conserved module that is involved in various cellular functions, including cell proliferation, differentiation and migration. Mammals express at least four distinctly regulated groups of MAPKs, extracellular signal-related kinases (ERK)-1/2, Jun amino-terminal kinases (JNK1/2/3), p38 proteins (p38alpha/beta/gamma/delta) and ERK5, that are activated by specific MAPKKs: MEK1/2 for ERK1/2, MKK3/6 for the p38, MKK4/7 (JNKK1/2) for the JNKs, and MEK5 for ERK5. Each MAPKK, however, can be activated by more than one MAPKKK, increasing the complexity and diversity of MAPK signalling. Presumably each MAPKKK confers responsiveness to distinct stimuli. For example, activation of ERK1/2 by growth factors depends on the MAPKKK c-Raf, but other MAPKKKs may activate ERK1/2 in response to pro-inflammatory stimuli.
Original Entry
KGML comment: “Creation date: Feb 4, 2010 17:25:23 +0900 (JST)”
KGML version was: 0.71

Compartments: MAPK signaling pathway (size 1)

Species
- LPS: symbol qual_LPS; KEGG C00338; CHEBI:16412. Original Kegg Entry LPS All given names: Lipopolysaccharide LPS
- RASGRF: symbol qual_RASGRF; KEGG hsa:5923; KEGG hsa:5924; GeneID 5923; GeneID 5924; OMIM:606600; OMIM:606614; Ensembl ENSG00000058335; Ensembl ENSG00000113319. Original Kegg Entry Description for “RASGRF1, CDC25, CDC25L, GNRP, GRF1, GRF55, H-GRF55, PP13187, ras-GRF1”: Ras protein-specific guanine nucleotide-releasing factor 1 Description for “RASGRF2, DKFZp781H1715, GRF2, RAS-GRF2”: Ras protein-specific guanine nucleotide-releasing factor 2
- DUSP: symbol qual_DUSP; KEGG hsa:11072; KEGG hsa:11221; KEGG hsa:1843; KEGG hsa:1844; KEGG hsa:1845; KEGG hsa:1846; KEGG hsa:1847; KEGG hsa:1848. Original Kegg Entry Description for “DUSP14, MKP-L, MKP6”: dual specificity phosphatase 14 (EC:3.1.3.16 3.1.3.48) Description for “DUSP10, MKP-5, MKP5”: dual specificity phosphatase 10 (EC:3.1.3.16 3.1.3.48) Description for “DUSP1, CL100, HVH1, MKP-1, MKP1, PTPN10”: dual specificity phosphatase 1 (EC:3.1.3.16 3.1.3.48) Description for “DUSP2, PAC-1, PAC1”: dual specificity phosphatase 2 (EC:3.1.3.16 3.1.3.48) Description for “DUSP3, VHR”: dual specificity phosphatase 3 (EC:3.1.3.16 3.1.3.48) Description for “DUSP4, HVH2, MKP-2, MKP2, TYP”: dual specificity phosphatase 4 (EC:3.1.3.16 3.1.3.48)
- PTP: symbol qual_PTP; KEGG hsa:5778; KEGG hsa:5801; KEGG hsa:84867; GeneID 5778; GeneID 5801; GeneID 84867; OMIM:176889; OMIM:602853. Original Kegg Entry Description for “PTPN7, BPTP-4, FLJ18703, HEPTP, LC-PTP, LPTP, PTPNI”: protein tyrosine phosphatase, non-receptor type 7 (EC:3.1.3.48) Description for “PTPRR, DKFZp781C1038, EC-PTP, FLJ34328, MGC131968, MGC148170, PCPTP1, PTP-SL, PTPBR7, PTPRQ”: protein tyrosine phosphatase, receptor type, R (EC:3.1.3.48) Description for “PTPN5, FLJ14427, PTPSTEP, STEP”: protein tyrosine phosphatase, non-receptor type 5 (striatum-enriched) (EC:3.1.3.48)
- PPM1B: symbol qual_PPM1B; KEGG hsa:5495; GeneID 5495; OMIM:603770; Ensembl ENSG00000138032; UniProt O75688 PPM1B; UniProt Q4J6C2 PPM1B; UniProt Q4J6C1 PPM1B; UniProt Q658R4 PPM1B. Original Kegg Entry Description for “PPM1B, MGC21657, PP2C-beta-X, PP2CB, PP2CBETA, PPC2BETAX”: protein phosphatase, Mg2+/Mn2+ dependent, 1B (EC:3.1.3.16)
- FASLG: symbol qual_FASLG; KEGG hsa:356; GeneID 356; OMIM:134638; Ensembl ENSG00000117560; UniProt P48023 FASLG; UniProt Q53ZZ1; hgnc HGNC:11936. Original Kegg Entry Description for “FASLG, APT1LG1, CD178, CD95-L, CD95L, FASL, TNFSF6”: Fas ligand (TNF superfamily, member 6)
- Diglyceride: symbol qual_Diglyceride; KEGG C00165; CHEBI:18035. Original Kegg Entry Diglyceride All given names: Diacylglycerol Diglyceride Formula: C5H6O5R2
- cAMP: symbol qual_cAMP; KEGG C00575; CHEBI:17489. Original Kegg Entry cAMP All given names: 3',5'-Cyclic AMP Cyclic adenylic acid Cyclic AMP Adenosine 3',5'-phosphate Adenosine 3',5'-cyclic phosphate cAMP Formula: C10H12N5O6P
- Ins(1,4,5)P3: symbol qual_Ins145P3; KEGG C01245; CHEBI:16595. Original Kegg Entry Ins(1,4,5)P3 All given names: D-myo-Inositol 1,4,5-trisphosphate 1D-myo-Inositol 1,4,5-trisphosphate Inositol 1,4,5-trisphosphate Ins(1,4,5)P3 Formula: C6H15O15P3
- Ca2+: symbol qual_Ca2; KEGG C00076; CHEBI:29108. Original Kegg Entry Calcium ion All given names: Calcium cation Ca2+ Calcium(2+) Calcium ion Formula: Ca
- MAP4K4: symbol qual_MAP4K4; KEGG hsa:9448; GeneID 9448; OMIM:604666; Ensembl ENSG00000071054; UniProt O95819 MAP4K4; UniProt B7Z3V5; hgnc HGNC:6866; EC 2.7.11.1. Original Kegg Entry Description for “MAP4K4, FLH21957, FLJ10410, FLJ20373, FLJ90111, HGK, KIAA0687, MEKKK4, NIK”: mitogen-activated protein kinase kinase kinase kinase 4 (EC:2.7.11.1)
- PLA2G10: symbol qual_PLA2G10; KEGG hsa:100137049; KEGG hsa:123745; KEGG hsa:26279; KEGG hsa:30814; KEGG hsa:391013; KEGG hsa:50487; KEGG hsa:5319; KEGG hsa:5320. Original Kegg Entry Description for “PLA2G4B, DKFZp686N12131, FLJ17693, FLJ42498, FLJ53173, HsT16992, cPLA2-beta”: phospholipase A2, group IVB (cytosolic) (EC:3.1.1.4) Description for “PLA2G4E, FLJ45651, MGC126633, MGC126661”: phospholipase A2, group IVE (EC:3.1.1.4) Description for “PLA2G2D, SPLASH, sPLA2S”: phospholipase A2, group IID (EC:3.1.1.4) Description for “PLA2G2E”: phospholipase A2, group IIE (EC:3.1.1.4) Description for “PLA2G2C”: phospholipase A2, group IIC (EC:3.1.1.4) Description for “PLA2G3, GIII-SPLA2, SPLA2III”: phospholipase A2, group III (EC:3.1.1.4) Description for “PLA2G1
- STMN1: symbol qual_STMN1; KEGG hsa:3925; GeneID 3925; OMIM:151442; Ensembl ENSG00000117632; UniProt P16949 STMN1; hgnc HGNC:6510. Original Kegg Entry Description for “STMN1, C1orf215, FLJ32206, LAP18, Lag, MGC138869, MGC138870, OP18, PP17, PP19, PR22, SMN”: stathmin 1
- MAPT: symbol qual_MAPT; KEGG hsa:4137; GeneID 4137; OMIM:157140; Ensembl ENSG00000186868; UniProt P10636 MAPT; UniProt B3KTM0; hgnc HGNC:6893. Original Kegg Entry Description for “MAPT, DDPAC, FLJ31424, FTDP-17, MAPTL, MGC138549, MSTD, MTBT1, MTBT2, PPND, TAU”: microtubule-associated protein tau
- RELA: symbol qual_RELA; KEGG hsa:4790; KEGG hsa:4791; KEGG hsa:5970; KEGG hsa:5971; GeneID 4790; GeneID 4791; GeneID 5970; GeneID 5971. Original Kegg Entry Description for “NFKB1, DKFZp686C01211, EBP-1, KBF1, MGC54151, NF-kappa-B, NF-kappaB, NFKB-p105, NFKB-p50, NFkappaB, p105, p50”: nuclear factor of kappa light polypeptide gene enhancer in B-cells 1 Description for “NFKB2, H2TF1, LYT-10, LYT10, p52”: nuclear factor of kappa light polypeptide gene enhancer in B-cells 2 (p49/p100) Description for “RELA, MGC131774, NFKB3, p65”: v-rel reticuloendotheliosis viral oncogene homolog A (avian) Description for “RELB, I-REL, IREL, REL-B”: v-rel reticuloendotheliosis viral oncogene homolog B
- IKBKG: symbol qual_IKBKG; KEGG hsa:1147; KEGG hsa:3551; KEGG hsa:8517; GeneID 1147; GeneID 3551; GeneID 8517; OMIM:600664; OMIM:603258. Original Kegg Entry Description for “CHUK, IKBKA, IKK-alpha, IKK1, IKKA, NFKBIKA, TCF16”: conserved helix-loop-helix ubiquitous kinase Description for “IKBKB, FLJ33771, FLJ36218, FLJ38368, FLJ40509, IKK-beta, IKK2, IKKB, MGC131801, NFKBIKB”: inhibitor of kappa light polypeptide gene enhancer in B-cells, kinase beta (EC:2.7.11.10) Description for “IKBKG, AMCBX1, FIP-3, FIP3, Fip3p, IKK-gamma, IP, IP1, IP2, IPD2, NEMO”: inhibitor of kappa light polypeptide gene enhancer in B-cells, kinase gamma
- MAP3K14: symbol qual_MAP3K14; KEGG hsa:9020; GeneID 9020; OMIM:604655; Ensembl ENSG00000006062; UniProt Q99558 MAP3K14; hgnc HGNC:6853; EC 2.7.11.25. Original Kegg Entry Description for “MAP3K14, FTDCR1B, HS, HSNIK, NIK”: mitogen-activated protein kinase kinase kinase 14 (EC:2.7.11.25)
- MAPK: symbol qual_MAPK; KEGG hsa:5594; KEGG hsa:5595; GeneID 5594; GeneID 5595; OMIM:176948; OMIM:601795; Ensembl ENSG00000100030; Ensembl ENSG00000102882. Original Kegg Entry Description for “MAPK1, ERK, ERK2, ERT1, MAPK2, P42MAPK, PRKM1, PRKM2, p38, p40, p41, p41mapk”: mitogen-activated protein kinase 1 Description for “MAPK3, ERK-1, ERK1, ERT2, HS44KDAP, HUMKER1A, MGC20180, P44ERK1, P44MAPK, PRKM3, p44-ERK1, p44-MAPK”: mitogen-activated protein kinase 3
- LAMTOR3: symbol qual_LAMTOR3; KEGG hsa:8649; GeneID 8649; OMIM:603296; Ensembl ENSG00000109270; UniProt Q9UHA4 LAMTOR3; hgnc HGNC:15606. Original Kegg Entry Description for “LAMTOR3, MAP2K1IP1, MAPBP, MAPKSP1, MP1, PRO0633, Ragulator3”: late endosomal/lysosomal adaptor, MAPK and MTOR activator 3
- MAP2K2: symbol qual_MAP2K2; KEGG hsa:5605; GeneID 5605; OMIM:601263; Ensembl ENSG00000126934; UniProt P36507 MAP2K2; hgnc HGNC:6842; EC 2.7.12.2. Original Kegg Entry Description for “MAP2K2, FLJ26075, MAPKK2, MEK2, MKK2, PRKMK2”: mitogen-activated protein kinase kinase 2 (EC:2.7.12.2)
- MAP2K1: symbol qual_MAP2K1; KEGG hsa:5604; GeneID 5604; OMIM:176872; Ensembl ENSG00000169032; UniProt Q02750 MAP2K1; UniProt A4QPA9; hgnc HGNC:6840; EC 2.7.12.2. Original Kegg Entry Description for “MAP2K1, MAPKK1, MEK1, MKK1, PRKMK1”: mitogen-activated protein kinase kinase 1 (EC:2.7.12.2)
- MOS: symbol qual_MOS; KEGG hsa:4342; GeneID 4342; OMIM:190060; Ensembl ENSG00000172680; UniProt P00540 MOS; hgnc HGNC:7199; EC 2.7.11.1. Original Kegg Entry Description for “MOS, MGC119962, MGC119963, MSV”: v-mos Moloney murine sarcoma viral oncogene homolog (EC:2.7.11.1)
- RAF1: symbol qual_RAF1; KEGG hsa:5894; GeneID 5894; OMIM:164760; Ensembl ENSG00000132155; UniProt P04049 RAF1; hgnc HGNC:9829; EC 2.7.11.1. Original Kegg Entry Description for “RAF1, CRAF, NS5, Raf-1, c-Raf”: v-raf-1 murine leukemia viral oncogene homolog 1
- BRAF: symbol qual_BRAF; KEGG hsa:673; GeneID 673; OMIM:164757; Ensembl ENSG00000157764; UniProt P15056 BRAF; hgnc HGNC:1097; EC 2.7.11.1. Original Kegg Entry Description for “BRAF, B-RAF1, BRAF1, FLJ95109, MGC126806, MGC138284, NS7, RAFB1”: v-raf murine sarcoma viral oncogene homolog B1 (EC:2.7.11.1)
- RASA1: symbol qual_RASA1; KEGG hsa:5921; GeneID 5921; OMIM:139150; Ensembl ENSG00000145715; UniProt P20936 RASA1; hgnc HGNC:9871. Original Kegg Entry Description for “RASA1, CM-AVM, CMAVM, DKFZp434N071, GAP, PKWS, RASA, RASGAP, p120GAP, p120RASGAP”: RAS p21 protein activator (GTPase activating protein) 1
- NF1: symbol qual_NF1; KEGG hsa:4763; GeneID 4763; OMIM:613113; Ensembl ENSG00000196712; UniProt P21359 NF1; UniProt Q14931 NF1; hgnc HGNC:7765. Original Kegg Entry Description for “NF1, DKFZp686J1293, FLJ21220, NFNS, VRNF, WSS”: neurofibromin 1
- PRKC: symbol qual_PRKC; KEGG hsa:5578; KEGG hsa:5579; KEGG hsa:5582; GeneID 5578; GeneID 5579; GeneID 5582; OMIM:176960; OMIM:176970. Original Kegg Entry Description for “PRKCA, AAG6, MGC129900, MGC129901, PKC-alpha, PKCA, PRKACA”: protein kinase C, alpha Description for “PRKCB, MGC41878, PKC-beta, PKCB, PRKCB1, PRKCB2”: protein kinase C, beta Description for “PRKCG, MGC57564, PKC-gamma, PKCC, PKCG, SCA14”: protein kinase C, gamma (EC:2.7.11.13)
- RAP1: symbol qual_RAP1; KEGG hsa:5906; KEGG hsa:5908; GeneID 5906; GeneID 5908; OMIM:179520; OMIM:179530; Ensembl ENSG00000116473; Ensembl ENSG00000127314. Original Kegg Entry Description for “RAP1A, KREV-1, KREV1, RAP1, SMGP21”: RAP1A, member of RAS oncogene family Description for “RAP1B, DKFZp586H0723, FLJ18601, K-REV, RAL1B”: RAP1B, member of RAS oncogene family
- PRK: symbol qual_PRK; KEGG hsa:5566; KEGG hsa:5567; KEGG hsa:5568; KEGG hsa:5613; GeneID 5566; GeneID 5567; GeneID 5568; GeneID 5613. Original Kegg Entry Description for “PRKACA, MGC102831, MGC48865, PKACA”: protein kinase, cAMP-dependent, catalytic, alpha (EC:2.7.11.11) Description for “PRKACB, DKFZp781I2452, MGC41879, MGC9320, PKACB”: protein kinase, cAMP-dependent, catalytic, beta (EC:2.7.11.11) Description for “PRKACG, KAPG, PKACg”: protein kinase, cAMP-dependent, catalytic, gamma (EC:2.7.11.11) Description for “PRKX, PKX1”: protein kinase, X-linked (EC:2.7.11.1)
- RAPGEF2: symbol qual_RAPGEF2; KEGG hsa:9693; GeneID 9693; OMIM:609530; Ensembl ENSG00000109756; UniProt Q9Y4G8 RAPGEF2; hgnc HGNC:16854. Original Kegg Entry Description for “RAPGEF2, CNrasGEF, NRAPGEP, PDZ-GEF1, PDZGEF1, RA-GEF, Rap-GEP, nRap_GEP”: Rap guanine nucleotide exchange factor (GEF) 2
- RASA2: symbol qual_RASA2; KEGG hsa:5922; GeneID 5922; OMIM:601589; Ensembl ENSG00000155903; UniProt Q15283 RASA2; hgnc HGNC:9872. Original Kegg Entry Description for “RASA2, GAP1M”: RAS p21 protein activator 2
- NRAS: symbol qual_NRAS; KEGG hsa:22800; KEGG hsa:22808; KEGG hsa:3265; KEGG hsa:3845; KEGG hsa:4893; KEGG hsa:6237; GeneID 22800; GeneID 22808. Original Kegg Entry Description for “RRAS2, TC21”: related RAS viral (r-ras) oncogene homolog 2 Description for “MRAS, FLJ42964, M-RAs, R-RAS3, RRAS3”: muscle RAS oncogene homolog Description for “HRAS, C-BAS/HAS, C-H-RAS, C-HA-RAS1, CTLO, H-RASIDX, HAMSV, HRAS1, K-RAS, N-RAS, RASH1”: v-Ha-ras Harvey rat sarcoma viral oncogene homolog Description for “KRAS, C-K-RAS, K-RAS2A, K-RAS2B, K-RAS4A, K-RAS4B, KI-RAS, KRAS1, KRAS2, NS, NS3, RASK2”: v-Ki-ras2 Kirsten rat sarcoma viral oncogene homolog Description for “NRAS, ALPS4, N-ras, NRAS1, NS6”: neuroblastoma RAS viral (v-ras) oncogene homolog Desc
- RASGRP: symbol qual_RASGRP; KEGG hsa:10125; KEGG hsa:10235; KEGG hsa:115727; KEGG hsa:25780; GeneID 10125; GeneID 10235; GeneID 115727; GeneID 25780. Original Kegg Entry Description for “RASGRP1, CALDAG-GEFI, CALDAG-GEFII, MGC129998, MGC129999, RASGRP, V, hRasGRP1”: RAS guanyl releasing protein 1 (calcium and DAG-regulated) Description for “RASGRP2, CALDAG-GEFI, CDC25L”: RAS guanyl releasing protein 2 (calcium and DAG-regulated) Description for “RASGRP4”: RAS guanyl releasing protein 4 Description for “RASGRP3, GRP3, KIAA0846”: RAS guanyl releasing protein 3 (calcium and DAG-regulated)
- SOS: symbol qual_SOS; KEGG hsa:6654; KEGG hsa:6655; GeneID 6654; GeneID 6655; OMIM:182530; OMIM:601247; Ensembl ENSG00000115904; Ensembl ENSG00000100485. Original Kegg Entry Description for “SOS1, GF1, GGF1, GINGF, HGF, NS4”: son of sevenless homolog 1 (Drosophila) Description for “SOS2, FLJ25596”: son of sevenless homolog 2 (Drosophila)
- GNA12: symbol qual_GNA12; KEGG hsa:2768; KEGG hsa:55970; GeneID 2768; GeneID 55970; OMIM:604394; Ensembl ENSG00000146535; Ensembl ENSG00000172380; UniProt Q03113 GNA12. Original Kegg Entry Description for “GNA12, MGC104623, MGC99644, NNX3, RMP, gep”: guanine nucleotide binding protein (G protein) alpha 12 Description for “GNG12, FLJ31352, FLJ34695”: guanine nucleotide binding protein (G protein), gamma 12
- GRB2: symbol qual_GRB2; KEGG hsa:2885; GeneID 2885; OMIM:108355; Ensembl ENSG00000177885; UniProt P62993 GRB2; UniProt B0LPF3; hgnc HGNC:4566. Original Kegg Entry Description for “GRB2, ASH, EGFRBP-GRB2, Grb3-3, MST084, MSTP084, NCKAP2”: growth factor receptor-bound protein 2
- PDGFR: symbol qual_PDGFR; KEGG hsa:5156; KEGG hsa:5159; GeneID 5156; GeneID 5159; OMIM:173490; OMIM:173410; Ensembl ENSG00000134853; Ensembl ENSG00000113721. Original Kegg Entry Description for “PDGFRA, CD140A, MGC74795, PDGFR2, RHEPDGFRA”: platelet-derived growth factor receptor, alpha polypeptide (EC:2.7.10.1) Description for “PDGFRB, CD140B, JTK12, PDGFR, PDGFR1”: platelet-derived growth factor receptor, beta polypeptide
- FGFR: symbol qual_FGFR; KEGG hsa:2260; KEGG hsa:2261; KEGG hsa:2263; KEGG hsa:2264; GeneID 2260; GeneID 2261; GeneID 2263; GeneID 2264. Original Kegg Entry Description for “FGFR1, BFGFR, CD331, CEK, FGFBR, FGFR-1, FLG, FLJ99988, FLT-2, FLT2, HBGFR, KAL2, N-SAM, OGD, bFGF-R-1”: fibroblast growth factor receptor 1 Description for “FGFR3, ACH, CD333, CEK2, HSFGFR3EX, JTK4”: fibroblast growth factor receptor 3 (EC:2.7.10.1) Description for “FGFR2, BEK, BFR-1, CD332, CEK3, CFD1, ECT1, FLJ98662, JWS, K-SAM, KGFR, TK14, TK25”: fibroblast growth factor receptor 2 Description for “FGFR4, CD334, JTK2, MGC20292, TKF”: fibroblast growth factor receptor 4 (EC:2.7.10.1)
- EGFR: symbol qual_EGFR; KEGG hsa:1956; GeneID 1956; OMIM:131550; Ensembl ENSG00000146648; UniProt P00533 EGFR; hgnc HGNC:3236; EC 2.7.10.1. Original Kegg Entry Description for “EGFR, ERBB, ERBB1, HER1, PIG61, mENA”: epidermal growth factor receptor
- NTRK: symbol qual_NTRK; KEGG hsa:4914; KEGG hsa:4915; GeneID 4914; GeneID 4915; OMIM:191315; OMIM:600456; Ensembl ENSG00000198400; Ensembl ENSG00000148053. Original Kegg Entry Description for “NTRK1, DKFZp781I14186, MTC, TRK, TRK1, TRKA, Trk-A, p140-TrkA”: neurotrophic tyrosine kinase, receptor, type 1 Description for “NTRK2, GP145-TrkB, TRKB, trk-B”: neurotrophic tyrosine kinase, receptor, type 2
- CACN: symbol qual_CACN; KEGG hsa:10368; KEGG hsa:10369; KEGG hsa:27091; KEGG hsa:27092; KEGG hsa:55799; KEGG hsa:59283; KEGG hsa:59284; KEGG hsa:59285. Original Kegg Entry Description for “CACNG3”: calcium channel, voltage-dependent, gamma subunit 3 Description for “CACNG2, FLJ41437, MGC138502, MGC138504, MRD10”: calcium channel, voltage-dependent, gamma subunit 2 Description for “CACNG5, MGC126656, MGC126682”: calcium channel, voltage-dependent, gamma subunit 5 Description for “CACNG4, MGC11138, MGC24983”: calcium channel, voltage-dependent, gamma subunit 4 Description for “CACNA2D3, HSA272268”: calcium channel, voltage-dependent, alpha 2/delta subunit 3 Description for “CACNG8, FLJ16240, FLJ30598”: calcium channel, voltage-dependent, gamma
- PDGF: symbol qual_PDGF; KEGG hsa:5154; KEGG hsa:5155; GeneID 5154; GeneID 5155; OMIM:173430; OMIM:190040; Ensembl ENSG00000197461; Ensembl ENSG00000100311. Original Kegg Entry Description for “PDGFA, PDGF-A, PDGF1”: platelet-derived growth factor alpha polypeptide Description for “PDGFB, FLJ12858, PDGF2, SIS, SSV, c-sis”: platelet-derived growth factor beta polypeptide
- FGF: symbol qual_FGF; KEGG hsa:2246; KEGG hsa:2247; KEGG hsa:2248; KEGG hsa:2249; KEGG hsa:2250; KEGG hsa:2251; KEGG hsa:2252; KEGG hsa:2253. Original Kegg Entry Description for “FGF1, AFGF, ECGF, ECGF-beta, ECGFA, ECGFB, FGF-alpha, FGFA, GLIO703, HBGF1”: fibroblast growth factor 1 (acidic) Description for “FGF2, BFGF, FGFB, HBGF-2”: fibroblast growth factor 2 (basic) Description for “FGF3, HBGF-3, INT2”: fibroblast growth factor 3 Description for “FGF4, HBGF-4, HST, HST-1, HSTF1, K-FGF, KFGF”: fibroblast growth factor 4 Description for “FGF5, HBGF-5, Smag-82”: fibroblast growth factor 5 Description for “FGF6, HBGF-6, HST2”: fibroblast growth factor 6 Description for “FGF7, HBGF-7, KGF”: fibroblast growth factor 7 Description for “F
- EGF: symbol qual_EGF; KEGG hsa:1950; GeneID 1950; OMIM:131530; Ensembl ENSG00000138798; UniProt P01133 EGF; UniProt E7EVD2 EGF; hgnc HGNC:3229. Original Kegg Entry Description for “EGF, HOMG4, URG”: epidermal growth factor
- NTF: symbol qual_NTF; KEGG hsa:4908; KEGG hsa:4909; GeneID 4908; GeneID 4909; OMIM:162660; OMIM:162662; Ensembl ENSG00000185652; Ensembl ENSG00000167744. Original Kegg Entry Description for “NTF3, HDNF, MGC129711, NGF-2, NGF2, NT3”: neurotrophin 3 Description for “NTF4, GLC10, GLC1O, NT-4, NT-4/5, NT-5, NT4, NT5, NTF5”: neurotrophin 4
- BDNF: symbol qual_BDNF; KEGG hsa:627; GeneID 627; OMIM:113505; Ensembl ENSG00000176697; UniProt P23560 BDNF; hgnc HGNC:1033. Original Kegg Entry Description for “BDNF, MGC34632”: brain-derived neurotrophic factor
- NGF: symbol qual_NGF; KEGG hsa:4803; GeneID 4803; OMIM:162030; Ensembl ENSG00000134259; UniProt P01138 NGF; hgnc HGNC:7808. Original Kegg Entry Description for “NGF, Beta-NGF, HSAN5, MGC161426, MGC161428, NGFB”: nerve growth factor (beta polypeptide)
- Phosphatidylinositol signaling system: symbol qual_Phosphatidylinositol_signaling_system; KEGG hsa04070. Original Kegg Entry Phosphatidylinositol signaling system - Homo sapiens (human)
- Cell cycle: symbol qual_Cell_cycle; KEGG hsa04110; GO:0000278. Original Kegg Entry Cell cycle - Homo sapiens (human)
- Apoptosis: symbol qual_Apoptosis; KEGG hsa04210; GO:0006915. Original Kegg Entry Apoptosis - Homo sapiens (human)
- Wnt signaling pathway: symbol qual_Wnt_signaling_pathway; KEGG hsa04310; GO:0016055. Original Kegg Entry Wnt signaling pathway - Homo sapiens (human)
- p53 signaling pathway: symbol qual_p53_signaling_pathway; KEGG hsa04115. Original Kegg Entry p53 signaling pathway - Homo sapiens (human)
- NR4A1: symbol qual_NR4A1; KEGG hsa:3164; GeneID 3164; OMIM:139139; Ensembl ENSG00000123358; UniProt P22736 NR4A1; UniProt B4DML7 NR4A1; UniProt Q53Y00 NR4A1; hgnc HGNC:7980. Original Kegg Entry Description for “NR4A1, GFRP1, HMR, MGC9485, N10, NAK-1, NGFIB, NP10, NUR77, TR3”: nuclear receptor subfamily 4, group A, member 1
- MAPK7: symbol qual_MAPK7; KEGG hsa:5598; GeneID 5598; OMIM:602521; Ensembl ENSG00000166484; UniProt Q13164 MAPK7; hgnc HGNC:6880; EC 2.7.11.24. Original Kegg Entry Description for “MAPK7, BMK1, ERK4, ERK5, PRKM7”: mitogen-activated protein kinase 7 (EC:2.7.11.24)
- MAP2K5: symbol qual_MAP2K5; KEGG hsa:5607; GeneID 5607; OMIM:602520; Ensembl ENSG00000137764; UniProt Q13163 MAP2K5; UniProt B4DE43 MAP2K5; hgnc HGNC:6845; EC 2.7.12.2. Original Kegg Entry Description for “MAP2K5, HsT17454, MAPKK5, MEK5, PRKMK5”: mitogen-activated protein kinase kinase 5 (EC:2.7.12.2)
- NLK: symbol qual_NLK; KEGG hsa:51701; GeneID 51701; OMIM:609476; Ensembl ENSG00000087095; UniProt Q9UBE8 NLK; hgnc HGNC:29858; EC 2.7.11.24. Original Kegg Entry Description for “NLK, DKFZp761G1211, FLJ21033”: nemo-like kinase (EC:2.7.11.24)
- CDC25B: symbol qual_CDC25B; KEGG hsa:994; GeneID 994; OMIM:116949; Ensembl ENSG00000101224; UniProt P30305 CDC25B; UniProt B3KS38; UniProt Q6MZW8; hgnc HGNC:1726. Original Kegg Entry Description for “CDC25B”: cell division cycle 25 homolog B (S. pombe)
- RPS6KA: symbol qual_RPS6KA; KEGG hsa:8986; KEGG hsa:9252; GeneID 8986; GeneID 9252; OMIM:603606; OMIM:603607; Ensembl ENSG00000162302; Ensembl ENSG00000100784. Original Kegg Entry Description for “RPS6KA4, MSK2, RSK-B”: ribosomal protein S6 kinase, 90kDa, polypeptide 4 (EC:2.7.11.1) Description for “RPS6KA5, MGC1911, MSK1, MSPK1, RLPK”: ribosomal protein S6 kinase, 90kDa, polypeptide 5 (EC:2.7.11.1)
- MAPKAPK: symbol qual_MAPKAPK; KEGG hsa:7867; KEGG hsa:9261; GeneID 7867; GeneID 9261; OMIM:602130; OMIM:602006; Ensembl ENSG00000114738; Ensembl ENSG00000162889. Original Kegg Entry Description for “MAPKAPK3, 3PK, MAPKAP3, MAPKAPK-3”: mitogen-activated protein kinase-activated protein kinase 3 Description for “MAPKAPK2, MK2”: mitogen-activated protein kinase-activated protein kinase 2 (EC:2.7.11.1)
- ATF4: symbol qual_ATF4; KEGG hsa:468; GeneID 468; OMIM:604064; Ensembl ENSG00000128272; UniProt P18848 ATF4; UniProt Q96AQ3 ATF4; hgnc HGNC:786. Original Kegg Entry Description for “ATF4, CREB-2, CREB2, TAXREB67, TXREB”: activating transcription factor 4 (tax-responsive enhancer element B67)
- MEF2C: symbol qual_MEF2C; KEGG hsa:4208; GeneID 4208; OMIM:600662; Ensembl ENSG00000081189; UniProt Q06413 MEF2C; UniProt C9JMZ0 MEF2C; UniProt F8W7V7 MEF2C; UniProt D7F7N5 MEF2C. Original Kegg Entry Description for “_DEL5q14.3”: myocyte enhancer factor 2C All given names: MEF2C, C5DELq14.3_DEL5q14.3
- MAX: symbol qual_MAX; KEGG hsa:4149; GeneID 4149; OMIM:154950; Ensembl ENSG00000125952; UniProt P61244 MAX; UniProt Q8TAX8; UniProt Q96CY8 MAX; UniProt Q14803 MAX. Original Kegg Entry Description for “MAX, MGC10775, MGC11225, MGC18164, MGC34679, MGC36767, bHLHd4, bHLHd5, bHLHd6, bHLHd7, bHLHd8, orf1”: MYC associated factor X
- DDIT3: symbol qual_DDIT3; KEGG hsa:1649; GeneID 1649; OMIM:126337; Ensembl ENSG00000175197; UniProt P35638 DDIT3; UniProt F8VS99 DDIT3; UniProt Q53YD1; hgnc HGNC:2726. Original Kegg Entry Description for “DDIT3, CEBPZ, CHOP, CHOP-10, CHOP10, GADD153, MGC4154”: DNA-damage-inducible transcript 3
- ELK4: symbol qual_ELK4; KEGG hsa:2005; GeneID 2005; OMIM:600246; Ensembl ENSG00000158711; UniProt P28324 ELK4; UniProt Q8IXL1; hgnc HGNC:3326. Original Kegg Entry Description for “ELK4, DKFZp434N185, SAP1”: ELK4, ETS-domain protein (SRF accessory protein 1)
- TP53: symbol qual_TP53; KEGG hsa:7157; GeneID 7157; OMIM:191170; Ensembl ENSG00000141510; UniProt P04637 TP53; UniProt Q53GA5; hgnc HGNC:11998. Original Kegg Entry Description for “TP53, FLJ92943, LFS1, P53, TRP53”: tumor protein p53
- ELK1: symbol qual_ELK1; KEGG hsa:2002; GeneID 2002; OMIM:311040; Ensembl ENSG00000126767; UniProt P19419 ELK1; hgnc HGNC:3321. Original Kegg Entry Description for “ELK1”: ELK1, member of ETS oncogene family
- ATF2: symbol qual_ATF2; KEGG hsa:1386; GeneID 1386; OMIM:123811; Ensembl ENSG00000115966; UniProt P15336 ATF2; UniProt Q8TAR1 ATF2; hgnc HGNC:784. Original Kegg Entry Description for “ATF2, CRE-BP1, CREB2, HB16, MGC111558, TREB7”: activating transcription factor 2
- MAPK1: symbol qual_MAPK1; KEGG hsa:1432; KEGG hsa:5600; KEGG hsa:5603; KEGG hsa:6300; GeneID 1432; GeneID 5600; GeneID 5603; GeneID 6300. Original Kegg Entry Description for “MAPK14, CSBP, CSBP1, CSBP2, CSPB1, EXIP, Mxi2, PRKM14, PRKM15, RK, SAPK2A, p38, p38ALPHA”: mitogen-activated protein kinase 14 (EC:2.7.11.24) Description for “MAPK11, P38B, P38BETA2, PRKM11, SAPK2, SAPK2B, p38-2, p38Beta”: mitogen-activated protein kinase 11 (EC:2.7.11.24) Description for “MAPK13, MGC99536, PRKM13, SAPK4, p38delta”: mitogen-activated protein kinase 13 (EC:2.7.11.24) Description for “MAPK12, ERK3, ERK6, P38GAMMA, PRKM12, SAPK-3, SAPK3”: mitogen-activated protein kinase 12
- PPP5C: symbol qual_PPP5C; KEGG hsa:5536; GeneID 5536; OMIM:600658; Ensembl ENSG00000011485; UniProt P53041 PPP5C; hgnc HGNC:9322; EC 3.1.3.16. Original Kegg Entry Description for “PPP5C, FLJ36922, FLJ55954, PP5, PPP5, PPT”: protein phosphatase 5, catalytic subunit (EC:3.1.3.16)
- MAP2K6: symbol qual_MAP2K6; KEGG hsa:5608; GeneID 5608; OMIM:601254; Ensembl ENSG00000108984; UniProt P52564 MAP2K6; UniProt A8K3Y2; hgnc HGNC:6846; EC 2.7.12.2. Original Kegg Entry Description for “MAP2K6, MAPKK6, MEK6, MKK6, PRKMK6, SAPKK3”: mitogen-activated protein kinase kinase 6 (EC:2.7.12.2)
- MAP2K3: symbol qual_MAP2K3; KEGG hsa:5606; GeneID 5606; OMIM:602315; Ensembl ENSG00000034152; UniProt P46734 MAP2K3; UniProt Q6FI23; hgnc HGNC:6843; EC 2.7.12.2. Original Kegg Entry Description for “MAP2K3, MAPKK3, MEK3, MKK3, PRKMK3”: mitogen-activated protein kinase kinase 3 (EC:2.7.12.2)
- PPM1A: symbol qual_PPM1A; KEGG hsa:5494; GeneID 5494; OMIM:606108; Ensembl ENSG00000100614; UniProt P35813 PPM1A; UniProt B2R8E4; hgnc HGNC:9275; EC 3.1.3.16. Original Kegg Entry Description for “PPM1A, FLJ42306, MGC9201, PP2C-ALPHA, PP2CA, PP2Calpha”: protein phosphatase, Mg2+/Mn2+ dependent, 1A (EC:3.1.3.16)
- AKT: symbol qual_AKT; KEGG hsa:10000; KEGG hsa:207; KEGG hsa:208; GeneID 10000; GeneID 207; GeneID 208; OMIM:611223; OMIM:164730. Original Kegg Entry Description for “AKT3, DKFZp434N0250, PKB-GAMMA, PKBG, PRKBG, RAC-PK-gamma, RAC-gamma, STK-2”: v-akt murine thymoma viral oncogene homolog 3 (protein kinase B, gamma) (EC:2.7.11.1) Description for “AKT1, AKT, MGC99656, PKB, PKB-ALPHA, PRKBA, RAC, RAC-ALPHA”: v-akt murine thymoma viral oncogene homolog 1 Description for “AKT2, PKBB, PKBBETA, PRKBB, RAC-BETA”: v-akt murine thymoma viral oncogene homolog 2
- TAOK: symbol qual_TAOK; KEGG hsa:51347; KEGG hsa:57551; KEGG hsa:9344; GeneID 51347; GeneID 57551; GeneID 9344; OMIM:610266; OMIM:613199. Original Kegg Entry Description for “TAOK3, DKFZp666H245, DPK, FLJ31808, JIK, MAP3K18”: TAO kinase 3 (EC:2.7.11.1) Description for “TAOK1, FLJ14314, KFC-B, KIAA1361, MAP3K16, MARKK, PSK-2, PSK2, TAO1, hKFC-B, hTAOK1”: TAO kinase 1 (EC:2.7.11.1) Description for “TAOK2, KIAA0881, MAP3K17, PSK, PSK1, PSK1-BETA, TAO1, TAO2”: TAO kinase 2 (EC:2.7.11.1)